MNXR203592: reaction in the MetaNetX namespace

Reaction: [sulfur-carrier protein]-C-terminal Gly-Gly (MNXM1563507) + L-cysteine (MNXM738068) = [sulfur-carrier protein]-C-terminal Gly-Gly-L-Cys (MNXM1563513) + H2O (WATER)
Not balanced or not checked.
Compounds:
- [sulfur-carrier protein]-C-terminal Gly-Gly (MNXM1563507; rheaG:19904)
- L-cysteine (MNXM738068; chebi:35235), C3H7NO2S, charge 0, SMILES [NH3+][C@@H](CS)C(=O)[O-]
- [sulfur-carrier protein]-C-terminal Gly-Gly-L-Cys (MNXM1563513; rheaG:19923)
- H2O (WATER; mnx:WATER), H2O, charge 0, SMILES [H]O[H]

The same reaction in each source database:
- Rhea 82535: [sulfur-carrier protein]-C-terminal Gly-Gly-L-Cys + H2O = [sulfur-carrier protein]-C-terminal Gly-Gly + L-cysteine
